MNXR179755: BETA-OHASE 1 (BETA-HYDROXYLASE 1); beta-carotene hydroxylase

Reaction: lutein (MNXM1371524) = alpha-cryptoxanthin (MNXM735277)
Not balanced or not checked.
Compounds:
- lutein (MNXM1371524; chebi:28838), C40H56O2, charge 0, SMILES CC1=C[C@H](O)CC(C)(C)[C@H]1/C=C/C(C)=C/C=C/C(C)=C/C=C/C=C(C)/C=C/C=C(C)/C=C/C1=C(C)C[C@@H](O)CC1(C)C
- alpha-cryptoxanthin (MNXM735277; metacycM:CPD-7421), C40H56O, charge 0, SMILES CC1=C[C@@H](O)CC(C)(C)C1/C=C/C(C)=C/C=C/C(C)=C/C=C/C=C(C)/C=C/C=C(C)/C=C/C1=C(C)CCCC1(C)C
EC numbers: 1.14.13.-

The same reaction in each source database:
- ModelSEED rxn31353 (BETA-OHASE 1 (BETA-HYDROXYLASE 1); beta-carotene hydroxylase; BETA-OHASE 1 (BETA-HYDROXYLASE 1); R_R07851_c; beta-carotene hydroxylase): alpha-Cryptoxanthin = Lutein
